RHEA:77639: 3'(2'),5'-bisphosphate nucleotidase

Enzyme classification: EC 3.1.3.7, 3'(2'),5'-bisphosphate nucleotidase
Equation: 3'-phosphoadenylyl sulfate + H2O = adenosine 5'-phosphosulfate + phosphate
Participants:
- 3'-phosphoadenylyl sulfate [3'-phosphonato-5'-adenylyl sulfate(4−)]: CHEBI:58339; formula C10H11N5O13P2S, charge -4; SMILES Nc1ncnc2c1ncn2[C@@H]1O[C@H](COP(=O)([O-])OS(=O)(=O)[O-])[C@@H](OP(=O)([O-])[O-])[C@H]1O
- H2O [water]: CHEBI:15377; formula H2O, charge 0; SMILES O
- adenosine 5'-phosphosulfate [5'-adenylyl sulfate(2−)]: CHEBI:58243; formula C10H12N5O10PS, charge -2; SMILES Nc1ncnc2c1ncn2[C@@H]1O[C@H](COP(=O)([O-])OS(=O)(=O)[O-])[C@@H](O)[C@H]1O
- phosphate [hydrogenphosphate]: CHEBI:43474; formula HO4P, charge -2; SMILES O=P([O-])([O-])O
Reaction SMILES (left to right): NC1=NC=NC2=C1N=CN2[C@@H]1O[C@H](COP(=O)([O-])OS(=O)(=O)[O-])[C@@H](OP(=O)([O-])[O-])[C@H]1O.[H]O[H]>>NC1=NC=NC2=C1N=CN2[C@@H]1O[C@H](COP(=O)([O-])OS(=O)(=O)[O-])[C@@H](O)[C@H]1O.O=P([O-])([O-])O
Status: approved, chemically balanced.
Cross-references: MetaCyc R163-RXN; KEGG R00508

Enzymes curated in Swiss-Prot (20 proteins, 13 organisms):
- Arabidopsis thaliana (Mouse-ear cress): SAL2, 3',5'-bisphosphate nucleotidase 2 (O49623; physiological direction left-to-right; experimental; PMID:10205895); AHL, 3',5'-bisphosphate nucleotidase AHL (Q38945; physiological direction left-to-right; experimental; PMID:10205895); SAL1, 3'(2'),5'-bisphosphate nucleotidase 1 (Q42546; physiological direction left-to-right; experimental; PMID:8721754); SAL4, Probable 3'(2'),5'-bisphosphate nucleotidase 4 (Q84VY5; physiological direction left-to-right; by similarity); SAL3, Probable 3'(2'),5'-bisphosphate nucleotidase 3 (Q8GY63; physiological direction left-to-right; by similarity); At4g05090, Putative 3'(2'),5'-bisphosphate nucleotidase, mitochondrial (Q9M0Y6; physiological direction left-to-right; by similarity)
- Mus musculus (Mouse): Bpnt1, 3'(2'),5'-bisphosphate nucleotidase 1 (Q9Z0S1; physiological direction left-to-right; experimental; PMID:10224133)
- Oryza sativa (Rice): RHL, 3'(2'),5'-bisphosphate nucleotidase (P0C5A3; physiological direction left-to-right; experimental; PMID:7493934)
- Rattus norvegicus (Rat): Bpnt1, 3'(2'),5'-bisphosphate nucleotidase 1 (Q9Z1N4; physiological direction left-to-right; experimental; PMID:10347153)
- Saccharomyces cerevisiae (strain ATCC 204508 / S288c) (Baker's yeast): MET22, 3'(2'),5'-bisphosphate nucleotidase (P32179; physiological direction left-to-right; experimental; PMID:7809627)
- Schizosaccharomyces pombe (strain 972 / ATCC 24843) (Fission yeast): tol1, 3'(2'),5'-bisphosphate nucleotidase (O94505; physiological direction left-to-right; experimental; PMID:10850973)
- Aspergillus nidulans (strain FGSC A4 / ATCC 38163 / CBS 112.46 / NRRL 194 / M139) (Emericella nidulans): AN1769, 3'(2'),5'-bisphosphate nucleotidase (Q5BCG1; physiological direction left-to-right; by similarity)
- Bos taurus (Bovine): BPNT1, 3'(2'),5'-bisphosphate nucleotidase 1 (Q3ZCK3; physiological direction left-to-right; by similarity)
- Candida albicans (strain SC5314 / ATCC MYA-2876) (Yeast): HAL21, 3'(2'),5'-bisphosphate nucleotidase 1 (P0CY20; physiological direction left-to-right; by similarity); HAL22, 3'(2'),5'-bisphosphate nucleotidase 2 (Q59XQ1; physiological direction left-to-right; by similarity)
- Candida albicans (strain WO-1) (Yeast): HAL21, 3'(2'),5'-bisphosphate nucleotidase 1 (P0CY21; physiological direction left-to-right; by similarity)
- Dictyostelium discoideum (Social amoeba): DDB_G0268652, 3'(2'),5'-bisphosphate nucleotidase (Q55F34; physiological direction left-to-right; by similarity); bpnt1, 3'(2'),5'-bisphosphate nucleotidase 1 (Q869K3; physiological direction left-to-right; by similarity)
- Homo sapiens (Human): BPNT1, 3'(2'),5'-bisphosphate nucleotidase 1 (O95861; physiological direction left-to-right; by similarity)
- Oryza sativa subsp. japonica (Rice): Os12g0183300, 3'(2'),5'-bisphosphate nucleotidase (Q2QWT4; physiological direction left-to-right; by similarity)

Literature: PMID:7809627, PMID:7493934
